ymiA-yciX
Escherichia coli K-12 MG1655, RegulonDB 14.5

Location: 1335148-1335458, forward strand
Promoter sequences: the transcription start is the capital letter

Genes in order:
1. ymiA (b4522): uncharacterized protein YmiA
2. yciX (b4523): uncharacterized protein YciX

Transcription units:
- ymiA, yciX, from promoter ymiAp (sigma70), start -58 from ymiA, sequence actggagacgattcgtaaattcgctggatttttgactaaagtttctttaggatttgtctcAtcgtatgattaattacacca; repressed by YjjQ. Weak evidence, PMID 26078445.
